iCN718: NO3 transport
Organism: Acinetobacter baumannii AYE
1 reaction and 4 genes.

- Nitrate [extracellular space] -> Nitrate [cytosol]. Nitrate transport, extracellular, encoded by ABAYE_RS06195 or ABAYE_RS08945 or ABAYE_RS09150 or ABAYE_RS09235. Rhea 34924, 34926; MetaNetX MNXR101992.